MNXR202797: reaction in the MetaNetX namespace

Reaction: (S)-3-methyl-2-oxopentanoate (MNXM1363845) + NH4(+) (MNXM729302) + H2O2 (MNXM732620) = D-allo-isoleucine (MNXM17053) + O2 (MNXM735438) + H2O (WATER)
Mass and charge balanced.
Compounds:
- (S)-3-methyl-2-oxopentanoate (MNXM1363845; chebi:35146), C6H9O3, charge -1, SMILES CC[C@H](C)C(=O)C(=O)[O-]
- NH4(+) (MNXM729302; chebi:28938), H4N, charge 1, SMILES [H][N+]([H])([H])[H]
- H2O2 (MNXM732620; chebi:16240), H2O2, charge 0, SMILES [H]OO[H]
- D-allo-isoleucine (MNXM17053; chebi:85306), C6H13NO2, charge 0, SMILES CC[C@H](C)[C@@H]([NH3+])C(=O)[O-]
- O2 (MNXM735438; chebi:15379), O2, charge 0, SMILES O=O
- H2O (WATER; mnx:WATER), H2O, charge 0, SMILES [H]O[H]

The same reaction in each source database:
- Rhea 78223: D-allo-isoleucine + O2 + H2O = (S)-3-methyl-2-oxopentanoate + H2O2 + NH4(+)
